Pathway figure: Toll-like 4 receptor signaling in MCs
Paper: Signal Transduction Pathways Activated by Innate Immunity in Mast Cells: Translating Sensing of Changes into Specific Responses. Zyanya P. Espinosa-Riquer, et al. Cells. 2020 Nov;9(11):2411. PMC7693401, F2
Candidate Homo sapiens genes, from OCR of the figure and alias matching: CD14, TLR4, FYN, MYD88, VAMP3, LYN, IRAK4, IRAK1, TRAF6, TNF, SNAP23, ATF2
Candidate Mus musculus genes, from OCR of the figure and alias matching: Cd14, Fyn, Myd88, Vamp3, Lyn, Irak4, Irak1, Traf6, Tnf, Apk, Snap23, Atf2

Caption: Toll-like 4 receptor signaling in MCs. TLR4 triggering occurs after TLR4/MD2-complex dimerization. Although CD14 has been detected in MCs at mRNA level, its function in LPS recognition has not been completely elucidated. Signaling from TLR4 receptor on MCs could occur from PM or endosomes, however, internalization-dependent and -independent activation of some elements of the cascade remains to be proven (see text for more references). MyD88-dependent pathway requires the participation of the Src kinases Fyn and Lyn. Lyn induces the activation of IRAK1/4, which in consequence activates TRAF6 and TAK1 proteins; on the other hand, Fyn controls PP2A/PKCα/βII axis that negatively regulates signaling. At TAK1, signal bifurcates into the IKK- and the MAPKs- dependent pathways. IKK activates NFĸB transcription factor, which translocates to the nucleus to start production of inflammatory cytokines. On the other hand, phosphorylation of MAPKs activates AP-1 and ATF2, which contribute to inflammatory reactions. Signaling cascades are also linked to secretory control as PKCα/βII regulates VAMP3+ vesicles, IKK phosphorylates SNAP-23, and ERK1/2 activates TACE, all of which control TNF-α release. Other molecules have been described to participate in TLR4 signaling such as Ca2+, and PI3K/AKT cascade, which also contribute to TNF-α secretion. Figure created with Biorender.com.
